Impa2 (MGI:MGI:2149728)
Organism: Mus musculus
Type: Gene Ontology causal activity model

Annotated activities:
- Impa2 has inositol monophosphate 1-phosphatase activity [sequence orthology: PMID 17068342]
- Impa2 acts causally upstream of or within inositol metabolic process [author statement supported by traceable reference: PMID 11418250]
- Impa2 has protein homodimerization activity [sequence orthology: PMID 17068342]
Other statements:
- Impa2 (located in cytoplasm) [sequence orthology: PMID 17068342]